Organism: Arabidopsis thaliana
Source: AraCyc 15.0

Reaction steps:
1. UDP-α-D-glucose + kaempferol => kaempferol-3-glucoside + UDP + H+ (EC 2.4.1.91)
   enzyme: flavonol 3-O-glucosyltransferase, encoded by UGT73B2 (AT4G34135.1); evidence: experimental, PMID 14697269. Note: The cDNA encoding a flavonol 3-O-glucosyltransferase (AtGT-1) was isolated from Arabidopsis thaliana. Its molecular function of attaching glucose to the 3-O-position of the C-ring was confirmed as recombinant protein expressed in E. coli. However, although the enzyme preferred to glucosylate the 3-O-position of flavonols such as kaempferol, quercetin and isorhamnetin, flavonoids missing the 3-hydroxyl group such as the flavanones eriodictyol and naringenin or the flavones luteolin and apigenin were glucosylated with high efficiency at the 7-O-position of the A-ring. In contrary to the reported substrate specificity of this enzyme another author reported the characterization of an enzyme encoded by the same locus (At4g34135) that has been specific for the 7-O-position (A-ring) of flavonols, flavanones and flavones but also had a lower affinity to glucosylate the 3-O-position (C-ring) of kaempferol and quercetin, eventually also forming the flavonol 3,5-diglucosides [PMID 14697269]. The reversed position preference of the two reported enzymes originating from the same locus remains to be validated but may reflect the low substrate specificity of that glucosyltransferase (UGT73B2). Additional information: The Arabidopsis locus At4g34135 consists of two splice variants (At4g34135.1 and At4g34135.2)
   enzyme: flavonol 3-O-glucosyltransferase, encoded by UGT73B3 (AT4G34131.1), UGT73B5 (AT2G15480.1); evidence: computational
2. UDP-α-D-glucose + kaempferol-3-glucoside => H+ + kaempferol 3-O-β-D-glucosyl-(1->2)-glucoside + UDP (EC 2.4.1.239)
   no enzyme is linked to this step in the database
3. kaempferol 3-O-β-D-glucosyl-(1->2)-glucoside + UDP-β-L-rhamnose => kaempferol 3-O-rhamnosyl(1->2)glucoside-7-O-rhamnoside + UDP (EC 2.4.1)
   enzyme: kaempferol 3-sophoroside 7-O-rhamnosyltransferase, encoded by UGT89C1; evidence: experimental, PMID 17314094
   enzyme: kaempferol 3-O-sophoroside 7-O-rhamnosyltransferase, encoded by UGT89C1 (AT1G06000.1); evidence: computational
4. kaempferol-3-glucoside + UDP-α-D-glucose => kaempferol-3-gentiobioside + UDP (EC 2.4.1)
   no enzyme is linked to this step in the database
   follows step 1
5. kaempferol-3-gentiobioside + UDP-β-L-rhamnose => H+ + kaempferol-3-O-gentiobioside-7-O-rhamnoside + UDP (EC 2.4.1)
   enzyme: kaempferol 3-gentiobioside 7-O-rhamnosyltransferase, encoded by UGT89C1 (AT1G06000.1); evidence: computational
   enzyme: kaempferol 3-gentiobioside 7-O-rhamnosyltransferase, encoded by UGT89C1; evidence: experimental, PMID 17314094
6. UDP-α-D-glucose + kaempferol-3-glucoside => kaempferol 3,7-O-diglucoside + UDP (EC 2.4.1)
   enzyme: kaempferol-3-glucoside-glucosyltransferase, encoded by UGT73B5 (AT2G15480.1), UGT73B3 (AT4G34131.1); evidence: computational
   enzyme: flavonol 7-O-glucosyltransferase, encoded by UGT73B2 (AT4G34135.1); evidence: experimental, PMID 14697269. Note: The cDNA encoding a flavonol 7-O-glucosyltransferase (AtGT-2) was isolated from Arabidopsis thaliana. Its molecular function of attaching glucose to the 7-O-position of the A-ring was confirmed as recombinant protein expressed in E. coli. The enzyme preferred to glucosylate the 7-O-position of flavonols such as kaempferol, quercetin and isorhamnetin, the flavanone naringenin or the flavones luteolin and apigenin and even the isoflavonoids genistein and daidzein. However, the enzyme also glucosylated the 3-O-position of the flavonols with a about 20fold lower efficiency. As a minor product flavonol 3,5-diglucosides (kaempferol, quercetin, isorhamnetin) were identified in vitro indicating that the enzyme may also be able to 3-O-glucosylate 7-O-glucosylated flavonol derivatives [PMID 14697269]. In contrary to the reported substrate specificity of this enzyme another author reported the characterization of an enzyme encoded by the same locus (At4g34135) that has been specific for the 3-O-position (C-ring) of flavonols, flavanones and flavones but also had a lower affinity to glucosylate the 7-O-position (A-ring) of kaempferol and quercetin. The reversed position preference of the two reported enzymes originating from the same locus remains to be validated. Additional information: The Arabidopsis locus At4g34135 consists of two splice variants (At4g34135.1 and At4g34135.2)
   follows step 1
7. kaempferol + UDP-β-L-rhamnose => H+ + kaempferol-3-rhamnoside + UDP (EC 2.4.1)
   enzyme: flavonol-3-O-rhamnosyltransferase, encoded by UGT78D1 (AT1G30530.1); evidence: experimental, PMID 12900416
8. UDP-α-D-glucose + kaempferol-3-rhamnoside => kaempferol 3-O-rhamnoside-7-O-glucoside + UDP (EC 2.4.1)
   enzyme: kaempferol-3-rhamnoside-glucosyltransferase, encoded by UGT73C1 (AT2G36750.1)
   enzyme: UDP-glycosyltransferase, encoded by AT2G36760.1, AT2G36780.1, AT2G36770.1; evidence: computational
   enzyme: glucosyltransferase, encoded by UGT73C5 (AT2G36800.1)
   enzyme: flavonol-3-O-glycoside-7-O-glucosyltransferase, encoded by UGT73C6 (AT2G36790.1); evidence: experimental, PMID 12900416
9. kaempferol-3-rhamnoside + UDP-β-L-rhamnose => kaempferol-3-rhamnoside-7-rhamnoside + UDP (EC 2.4.1)
   enzyme: kaempferol 3-rhamnoside 7-O-rhamnosyltransferase, encoded by UGT89C1; evidence: experimental, PMID 17314094
   enzyme: flavonol 7-O-rhamnosyltransferase, encoded by UGT89C1 (AT1G06000.1); evidence: experimental, PMID 17314094
   follows step 7
10. kaempferol-3-glucoside + UDP-β-L-rhamnose => kaempferol-3-glucoside-7-rhamnoside + UDP (EC 2.4.1)
   enzyme: flavonol 7-O-rhamnosyltransferase, encoded by UGT89C1 (AT1G06000.1); evidence: experimental, PMID 17314094
   enzyme: kaempferol 3-glucoside 7-O-rhamnosyltransferase, encoded by UGT89C1; evidence: experimental, PMID 17314094
   follows step 1
11. UDP-α-D-glucose + kaempferol => H+ + kaempferol 7-O-glucoside + UDP (EC 2.4.1.237)
   enzyme: flavonol 7-O-β-glucosyltransferase, encoded by UGT73B3 (AT4G34131.1), UGT73B5 (AT2G15480.1); evidence: computational
   enzyme: flavonol 7-O-glucosyltransferase, encoded by UGT73B1 (AT4G34138.1); Km kaempferol 26.3 µM; evidence: experimental, PMID 16794327, 12900416. Note: The cDNA encoding the flavonol 7-O-glucosyltransferase (AtGT-2)) has been cloned from Arabidopsis thaliana and recombinant expressed in E. coli. The molecular function as 7-O-glucosyltransferase, i.e. attaching glucose to the 7-O-position of flavanones, flavanols and flavones was confirmed. The AtGT-2 showed broader substrate specificity with the highest affinities towards eriodictyol (100%), luteolin (92%), kaempferol (79%), naringenin (71%) and quercetin (64%) [PMID 16794327]. However, since flavonoid 7-O-glucosides have not yet been reported in Arabidopsis but the occurrence of flavonol 7-O-rhamnoside is well documented [PMID 12900416] it has been proposed that the in vivo substrate of AtGT-2 might actually be rhamnose.
   enzyme: flavonol 7-O-glucosyltransferase, encoded by UGT73B2 (AT4G34135.1); evidence: experimental, PMID 14697269. Note: The cDNA encoding a flavonol 7-O-glucosyltransferase (AtGT-2) was isolated from Arabidopsis thaliana. Its molecular function of attaching glucose to the 7-O-position of the A-ring was confirmed as recombinant protein expressed in E. coli. The enzyme preferred to glucosylate the 7-O-position of flavonols such as kaempferol, quercetin and isorhamnetin, the flavanone naringenin or the flavones luteolin and apigenin and even the isoflavonoids genistein and daidzein. However, the enzyme also glucosylated the 3-O-position of the flavonols with a about 20fold lower efficiency. As a minor product flavonol 3,5-diglucosides (kaempferol, quercetin, isorhamnetin) were identified in vitro indicating that the enzyme may also be able to 3-O-glucosylate 7-O-glucosylated flavonol derivatives [PMID 14697269]. In contrary to the reported substrate specificity of this enzyme another author reported the characterization of an enzyme encoded by the same locus (At4g34135) that has been specific for the 3-O-position (C-ring) of flavonols, flavanones and flavones but also had a lower affinity to glucosylate the 7-O-position (A-ring) of kaempferol and quercetin. The reversed position preference of the two reported enzymes originating from the same locus remains to be validated. Additional information: The Arabidopsis locus At4g34135 consists of two splice variants (At4g34135.1 and At4g34135.2)

Genes (19): UGT73B2, UGT73B3, UGT73B5, AT1G06000, UGT78D1, UGT73C1, UGT73C2, AT2G36780, DOGT1, UGT73C6, AT2G36770, UGT73B1, UGT71D1, UGT71C4, UGT73B4, AT2G29710, AT5G38040, AT5G38010, UGT76E12

Pathway name: kaempferol glycoside biosynthesis (Arabidopsis)

Identifier: PWY-5320
Pathway class: Flavonol Biosynthesis
Part of: superpathway of flavones and derivatives biosynthesis; superpathway of flavones and derivatives biosynthesis
Linked pathways: kaempferol -> flavonol biosynthesis
Evidence: experimental
References: PMID 17314094, 12900416, 14697269, 16794327, 15352060, 10973093, 11469580, 16214386, 11960739, 16395586, 9112784, 8528278, 16939316, 10514319, 16097445, 16176136

Summary:
General Background

Flavonole such as kaempferol (this pathway) and quercetin and their glucosidic derivatives (compare quercetin glycoside biosynthesis (Arabidopsis)) are the major flavonoids found in Arabidopsis thaliana [PMID 10514319] [PMID 16939316]. Metabolic mutants of Arabidopsis were found to express a different profile of flavonols emphasizing the value of metabolic profiling for the exploration of the underlying pathways. The third main flavonol, myricetin bearing three hydroxyl groups on the flavonoid B-ring has not been discovered in Arabidopsis indicating that the corresponding biosynthetic branch does not operate in this plant [PMID 8528278].

The occurrence of the two main flavonols kaempferol and quercetin is predominant in different tissues. Quercetin appears to be the main flavonoid in seeds and kaempferol is more prominent in flowers of Arabidopsis [PMID 9112784] [PMID 8528278]. Beside the glycosylated monomeric flavonols, dimers and oligomers of flavonols have been identified in Arabidopsis which again accumulate in a spatially and temporally controlled manner that is dependent of seed development and maturation of seeds [PMID 16395586].

The biological function of flavonoids including flavonols such as UV-protection, defense and resistance against biological and non-biological agents and interacting with plant hormones [PMID 11960739] has been investigated in depth. However, flavonols also have a significant impact on human health as that they are an important component of the daily diet. Flavonols are involved in the prevention of cancer and cardiovascular diseases that have attracted researchers to reveal the causal molecular principles (e.g. [PMID 16176136] [PMID 16097445].

About This Pathway

 Glycosylation is one of the most widespread modifications of plant secondary metabolites that can alter properties and functions of the modified compound [PMID 16214386]. The variety of glycosyltransferases and their substrate specificity is impressive and has been reviewed in several papers [PMID 11469580] [PMID 10973093]. 120 putative UDP-glucose: glycosyltransferases alone have been predicted from the genome of Arabidopsis but for only a few their molecular function has been verified experimentally [PMID 16214386]. 

The glycosyltransferases acting in Arabidopsis thaliana have been demonstrated to preferentially transport sugars to the 3-OH and 7-OH position of the C and the A-ring of the flavonol, respectively. The regioselectivity of 91 recombinant glycosyltransferase enzymes in Arabidopsis has been investigated displaying the in vitro range of monoglucosylated (3-O-, 7-O-, 3'-O-, 4'-O-monoglucosides) and diglucosylated (3,7-di-O-glucoside, 7,3'-di-O-glucoside) flavonols [PMID 15352060]. 

The enzymes catalyzing the 3-O and 7-O-glucosylation have been purified from Arabidopsis [PMID 16794327] [PMID 14697269]. Quercetin- and kaempferol-3-rhamnoside are the most abundant flavonols reported and the corresponding enzymes have been purified and characterized via a functional genomic approach just recently [PMID 12900416]. The kaempferol biosynthesis as displayed reflects the currently known enzymatic steps and the results of metabolic profiling [PMID 16939316] [PMID 16395586] but some of the enzymes catalyzing the formation of the kaempferol-3-gentiobioside or kaempferol 3-O-β-D-glucosyl-(1->2)-glucoside remain to be characterized. The identification of the flavonol 7-O-rhamnosyltransferase responsible for the formation of major kaempferol and quercetin glycosides in Arabidopsis has been achieved by utilizing transcriptome expression analysis. The molecular function of the flavonol 7-O-rhamnosyltransferase (UGT89C1) was confirmed through T-DNA mutants knocked out for the UGT89C1 in which rhamnosylated flavonols could not be found in the metabolic profile. In addition, the recombinant expressed GST-fusion protein demonstrated the very specific 7-rhamnosylation for flavonol mono- and diglucosides [PMID 17314094].
